Ortholog: [Skp1-protein]-hydroxyproline N-acetylglucosaminyltransferase
KEGG ortholog K12244
Symbol: GNT1
EC: 2.4.1.229

[Functional classification]
  KEGG Orthology (KO) > Brite Hierarchies > Protein families: metabolism > Glycosyltransferases
  Enzymes > 2. Transferases > 2.4  Glycosyltransferases > 2.4.1  Hexosyltransferases > 2.4.1.229  [Skp1-protein]-hydroxyproline N-acetylglucosaminyltransferase
  Glycosyltransferases > O-Glycan biosynthesis > O-linked GlcNAc type

[Cross-references]
  GO: 0033830

[References]
  Van Der Wel H et al. Molecular cloning and expression of a UDP-N-acetylglucosamine (GlcNAc):hydroxyproline polypeptide GlcNAc-transferase that modifies Skp1 in the cytoplasm of dictyostelium. J Biol Chem 277:46328-37 (2002) PMID:12244115
